One subsystem of iECO111_1330, a genome-scale metabolic model of Escherichia coli O111:H- str. 11128: 16 reactions and 15 genes.

1. Dihydroxy-acid dehydratase (2,3-dihydroxy-3-methylbutanoate), EC 4.2.1.9
   (R)-2,3-Dihydroxy-3-methylbutanoate -> 3-Methyl-2-oxobutanoate + H2O  (cytosol)
   Genes: ilvD
   Rhea 24810, 24811; KEGG R04441; MetaNetX MNXR97358

2. 2-isopropylmalate synthase, EC 2.3.3.13
   3-Methyl-2-oxobutanoate + Acetyl-CoA + H2O -> 3-Carboxy-3-hydroxy-4-methylpentanoate + CoA + H+  (cytosol)
   Genes: leuA
   Rhea 21527, 21525; KEGG R01213; MetaNetX MNXR100879

3. 2-isopropylmalate hydratase, EC 4.2.1.33
   2-Isopropylmaleate + H2O <-> 3-Carboxy-3-hydroxy-4-methylpentanoate  (cytosol)
   Genes: leuD and leuC
   Rhea 16293, 16295; KEGG R03968; MetaNetX MNXR100826

4. Valine transaminase, EC 2.6.1.42, 2.6.1.6
   2-Oxoglutarate + L-Valine <-> 3-Methyl-2-oxobutanoate + L-Glutamate  (cytosol)
   Genes: ilvE
   Rhea 24813, 24816; KEGG R01214; MetaNetX MNXR96230

5. Valine-pyruvate aminotransferase, EC 2.6.1.66
   3-Methyl-2-oxobutanoate + L-Alanine <-> Pyruvate + L-Valine  (cytosol)
   Genes: avtA
   Rhea 22915, 22914; KEGG R01215; MetaNetX MNXR105217

6. 2-aceto-2-hydroxybutanoate synthase, EC 2.2.1.6
   2-Oxobutanoate + H+ + Pyruvate -> (S)-2-Aceto-2-hydroxybutanoate + CO2  (cytosol)
   Genes: (ilvN and ilvB) or (ilvI and ilvH)
   Rhea 27657, 27655; KEGG R08648; MetaNetX MNXR95260

7. Ketol-acid reductoisomerase (2-Acetolactate), EC 1.1.1.86
   (S)-2-Aceto-2-hydroxybutanoate + H+ + NADPH <-> (R)-2,3-Dihydroxy-3-methylpentanoate + NADP+  (cytosol)
   Genes: ilvC
   Rhea 13496, 13494; MetaNetX MNXR100902

8. Dihydroxy-acid dehydratase (2,3-dihydroxy-3-methylpentanoate), EC 4.2.1.9
   (R)-2,3-Dihydroxy-3-methylpentanoate -> (S)-3-Methyl-2-oxopentanoate + H2O  (cytosol)
   Genes: ilvD
   Rhea 27694, 27696; KEGG R05070; MetaNetX MNXR97359

9. Isoleucine transaminase, EC 2.6.1.42
   2-Oxoglutarate + L-Isoleucine <-> (S)-3-Methyl-2-oxopentanoate + L-Glutamate  (cytosol)
   Genes: ilvE
   Rhea 24803, 24802; KEGG R02199; MetaNetX MNXR96228

10. Leucine transaminase (irreversible), EC 2.6.1.42, 2.6.1.6, 2.6.1.67
   4-Methyl-2-oxopentanoate + L-Glutamate -> 2-Oxoglutarate + L-Leucine  (cytosol)
   Genes: ilvE or tyrB
   Rhea 18323, 18324; KEGG R01090; MetaNetX MNXR96229

11. Acetolactate synthase, EC 2.2.1.6
   H+ + 2 Pyruvate -> (S)-2-Acetolactate + CO2  (cytosol)
   Genes: (ilvN and ilvB) or (ilvI and ilvH)
   Rhea 25252, 25251; KEGG R00226; MetaNetX MNXR95271

12. Ketol-acid reductoisomerase (2,3-dihydroxy-3-methylbutanoate), EC 1.1.1.86, 1.1.1.383
   (R)-2,3-Dihydroxy-3-methylbutanoate + NADP+ <-> (S)-2-Acetolactate + H+ + NADPH  (cytosol)
   Genes: ilvC
   Rhea 22070, 22068; KEGG R04439; MetaNetX MNXR97523

13. 3-isopropylmalate dehydrogenase, EC 1.1.1.85
   3-Carboxy-2-hydroxy-4-methylpentanoate + NAD+ -> 3-Carboxy-4-methyl-2-oxopentanoate + H+ + NADH  (cytosol)
   Genes: leuB
   Rhea 10894, 10893; KEGG R04426; MetaNetX MNXR100878

14. 2-Oxo-4-methyl-3-carboxypentanoate decarboxylation, EC 1.1.1.85
   3-Carboxy-4-methyl-2-oxopentanoate + H+ -> 4-Methyl-2-oxopentanoate + CO2  (cytosol)
   Genes: none (spontaneous)
   Rhea 25078, 25080; KEGG R01652; MetaNetX MNXR102180

15. 3-isopropylmalate dehydratase, EC 4.2.1.33
   3-Carboxy-2-hydroxy-4-methylpentanoate <-> 2-Isopropylmaleate + H2O  (cytosol)
   Genes: leuD and leuC
   Rhea 10679, 10677; KEGG R04001; MetaNetX MNXR100827

16. L-threonine deaminase, EC 4.3.1.19
   L-Threonine -> 2-Oxobutanoate + Ammonium  (cytosol)
   Genes: tdcB or ilvA
   Rhea 22108, 22111; KEGG R00996; MetaNetX MNXR104714

Subsystem: Valine, Leucine, and Isoleucine Metabolism